4',2,6,7-tetrahydroxyisoflavone (cpd28840) in ModelSEED biochemistry

formula C15H12O6, charge 0, mass 288.256

Formed in:
- NADPH + O2 + H+ + 6-hydroxyflavone <=> H2O + NADP + 4',2,6,7-tetrahydroxyisoflavone (rxn28820, EC 1.14.13.-)
Consumed in:
- S-Adenosyl-L-methionine + 4',2,6,7-tetrahydroxyisoflavone <=> S-Adenosyl-homocysteine + H+ + 4'-methoxy, 2,6,7-trihydroxyisoflavone (rxn28821, EC 2.1.1.-)